OptFlux repository model iCyj826: Galactose metabolism
Organism: an organism that the file does not name
6 reactions and 6 genes.
The model file names no subsystems; reactions are grouped by the subsystem or pathway that their identifiers have in BiGG, VMH, KEGG or MetaCyc, so a group may be only a fragment of its pathway.

reaction | equation | compartment | EC | gene rule | PMID
UDPglucose 4-epimerase | UDP-glucose <=> UDP-galactose | cytosol | 5.1.3.2 | Cyan7822_3981 | -
UDPglucose:alpha-D-galactose-1-phosphate uridylyltransferase | UDP-glucose + D-Galactose 1-phosphate <=> Glucose-1-phosphate + UDP-galactose | cytosol | 2.7.7.12 | Cyan7822_2932 | -
UDP-D-galactopyranose furanomutase | UDP-galactose <=> UDP-D-galacto-1,4-furanose | cytosol | 5.4.99.9 | Cyan7822_5882 | -
alpha-D-Glucoside glucohydrolase | H2O + Melibiose => D-Glucose + Galactose | cytosol | 3.2.1.20 | (Cyan7822_0581) and (Cyan7822_0588) | -
ATP:D-galactose 1-phosphotransferase | ATP + Galactose <=> ADP + D-Galactose 1-phosphate | cytosol | 2.7.1.6 | Cyan7822_5878 | -
alpha-D-Glucoside glucohydrolase | H2O + Sucrose => D-Fructose + D-Glucose | cytosol | 3.2.1.20 | (Cyan7822_0581) and (Cyan7822_0588) | -

Genes: Cyan7822_3981, Cyan7822_2932, Cyan7822_0581, Cyan7822_0588, Cyan7822_5878, Cyan7822_5882